Curated chemical-gene interactions, Comparative Toxicogenomics Database
Organism: Homo sapiens

Interactions in context:
- the compound inhibits the reaction [IL33 protein results in increased expression of IFNG mRNA] (PMID 35670019)
- the compound inhibits the reaction [IL33 protein results in increased secretion of IFNG protein] (PMID 35670019)
- the compound inhibits the reaction [IL33 protein results in increased expression of IL17A mRNA] (PMID 35670019)
- the compound inhibits the reaction [IL33 protein results in increased secretion of IL17A protein] (PMID 35670019)
- the compound inhibits the reaction [IL33 protein results in increased expression of MMP2 mRNA] (PMID 35670019)
- the compound inhibits the reaction [IL33 protein results in increased expression of MMP2 protein] (PMID 35670019)
- the compound inhibits the reaction [IL33 protein results in increased expression of MMP9 mRNA] (PMID 35670019)
- the compound inhibits the reaction [IL33 protein results in increased expression of MMP9 protein] (PMID 35670019)
- the compound inhibits the reaction [IL33 protein results in increased expression of PTGS2 mRNA] (PMID 35670019)
- the compound inhibits the reaction [IL33 protein results in increased expression of PTGS2 protein] (PMID 35670019)
- the compound inhibits the reaction [IL33 protein results in increased expression of RELA protein] (PMID 35670019)
- the compound inhibits the reaction [IL33 protein results in increased expression of TNF mRNA] (PMID 35670019)
- the compound inhibits the reaction [IL33 protein results in increased secretion of TNF protein] (PMID 35670019)

Effects on cell and tissue processes:
- the compound inhibits the reaction [[IL33 protein affects detection of oxidative stress] which results in increased abundance of 4-hydroxy-2-nonenal], in Mast Cells, Cell Line, Tumor (PMID 35670019)
- the compound inhibits the reaction [[IL33 protein affects detection of oxidative stress] which results in increased abundance of Reactive Oxygen Species], in Mast Cells, Cell Line, Tumor, Mitochondria (PMID 35670019)
- the compound inhibits the reaction [[IL33 protein affects prostaglandin secretion] which results in increased secretion of Dinoprostone], in Mast Cells, Cell Line, Tumor (PMID 35670019)
- the compound inhibits the reaction [[IL33 protein affects reactive oxygen species metabolic process] which results in increased abundance of Reactive Oxygen Species], in Mast Cells, Cell Line, Tumor, Mitochondria (PMID 35670019)

Compound: NE-52-qq57 (MeSH C000717876)
